Organism: Homo sapiens
Assembly: Heterodimer

Components:
- SLC3A2 (Amino acid transporter heavy chain SLC3A2, UniProt P08195-1), 1 copy
- SLC7A8 (Large neutral amino acids transporter small subunit 2, UniProt Q9UHI5), 1 copy

Rhea reactions: RHEA:27950, RHEA:29703, RHEA:68572, RHEA:70939, RHEA:70943, RHEA:70947, RHEA:71811, RHEA:71819, RHEA:71823, RHEA:73011, RHEA:72807
Reactome: R-HSA-352162
PDB structures: 7B00, 7CMH, 7CMI
EMDB maps: EMD-30407, EMD-11952, EMD-30406
Evidence: physical interaction evidence used in manual assertion (ECO:0000353); intact:EBI-24541536
References: PMID 33758168, PMID 36310334

Complex: LAT2-4F2 heteromeric amino acid transporter complex
Complex Portal accession: CPX-8186
Also called: 4F2hc-LAT2 complex; SLC3A2-SLC7A8 complex; LAT2-CD98 complex

L-type amino acid transporter which catalyses the transmembrane electroneutral antiport of large neutral amino acids, such as phenylalanine, tyrosine, leucine, histidine, methionine, tryptophan, valine, isoleucine and alanine, and also cysteine in a sodium- and pH-independent manner. Also transports thyroid hormones T3 and T4.

Properties: Heteromeric amino acid transporters comprise a heavy subunit (SLC3 family) and a light subunit, (SLC7 family) linked by a disulfide bridge. Heavy subunits are ancillary proteins required for trafficking the holotransporter to the plasma membrane, whereas the light subunits transport amino acids and confer substrate specificity to the heterodimer. Membrane transporters must undergo at least four different structural conformations for transport to occur: the outward open extracellular side, allowing the substrate to bind to the transporter; a closed conformation still facing the extracellular side (outward occluded); a closed conformation facing towards the intracellular side (inward occluded); and, finally, a conformation open towards the intracellular side (inward open) allowing the substrate to be released into the cytosol.

Gene Ontology: transmembrane transporter complex (GO:1902495); neutral L-amino acid transmembrane transporter activity (GO:0015175); amino acid import across plasma membrane (GO:0089718)